Organism: Corynebacterium urealyticum (strain ATCC 43042 / DSM 7109)

Sub-pathway: beta-alanine from L-aspartate
Step 1 of 1: Aspartate 1-decarboxylase, gene panD (cu1692), UniProt B1VHK2, EC 4.1.1.11
  L-aspartate + H(+) = beta-alanine + CO2 [RHEA:19497]
  Cofactors: pyruvate
  Location: Cytoplasm
  Function: Catalyzes the pyruvoyl-dependent decarboxylation of aspartate to produce beta-alanine.
  Evidence for the pathway: by sequence model

Pathway: (R)-pantothenate biosynthesis (cofactor biosynthesis) in Corynebacterium urealyticum (strain ATCC 43042 / DSM 7109).
